mbd3b (ZFIN:ZDB-GENE-030131-9792)
GO-CAM causal activity model. Organism: Danio rerio.

Annotated activities:
- mbd3b acts causally upstream of or within definitive hemopoiesis [mutant phenotype: PMID 24240475]
- mbd3b acts causally upstream of or within hematopoietic progenitor cell differentiation [mutant phenotype: PMID 24240475]